MNXR206411: reaction in the MetaNetX namespace

Reaction: PMF (MNXM01) [side 1] + propanal (MNXM821) [side 1] = PMF (MNXM01) [side 2] + propanal (MNXM821) [side 2]
Mass and charge balanced. Transport between compartments.
Compounds:
- PMF (MNXM01; mnx:PMF), H, charge 1, SMILES [H+]
- propanal (MNXM821; chebi:17153), C3H6O, charge 0, SMILES CCC=O

The same reaction in each source database:
- VMH PPALt2r: h [extracellular] + Propanal [extracellular] => h [cytosol] + Propanal [cytosol]
- VMH PPALt2rpp: h [periplasm] + Propanal [periplasm] => h [cytosol] + Propanal [cytosol]
